MNXR132430: reaction in the MetaNetX namespace

Reaction: Enzyme-ligand complex (MNXM162296) = HBAB (MNXM167893) + 8-anilinonaphthalene-1-sulfonic acid (MNXM39264)
Not balanced or not checked.
Compounds:
- Enzyme-ligand complex (MNXM162296; sabiorkM:29030)
- HBAB (MNXM167893; sabiorkM:29583)
- 8-anilinonaphthalene-1-sulfonic acid (MNXM39264; chebi:39708), C16H13NO3S, charge 0, SMILES O=S(=O)(O)C1=C2C(=CC=C1)C=CC=C2NC1=CC=CC=C1

The same reaction in each source database:
- SABIO-RK 13887: 8-Anilino-1-naphthalene sulfonic acid + HBAB = Enzyme-ligand complex
